Organism: Bos taurus
Type: enzyme
General function: Involved in protein binding

Associated metabolites:
Zinc

Protein: BFAR protein (gene BFAR, UniProt A5PJN7, BMDBP02319)